# RutR2 regulon

Organism: Pseudomonas entomophila L48
Source: RegPrecise 3
Regulator type: Transcription factor
Regulation mode: repressor
Size: 5 genes in 2 operons
Method: comparative genomics reconstruction; positions are relative to the first gene's start codon

Regulated operons:
Operon pydP-pydC
  Site: TCCTGTCAGGCCTGACAAGA at -524 (score 6.8)
  pydP (PSEEN3254): Pyrimidine permease in reductive pathway
  pydC (PSEEN3255): Beta-ureidopropionase (EC 3.5.1.6)
Operon pydB-pydX-pydA
  Site: TCTTGTCAGGCCTGACAGGA at -100 (score 6.6)
  pydB (PSEEN3253): Dihydropyrimidinase (EC 3.5.2.2)
  pydX (PSEEN3252): Pyridine nucleotide-disulphide oxidoreductase associated with reductive pyrimidine catabolism
  pydA (PSEEN3251): Dihydropyrimidine dehydrogenase [NADP+] (EC 1.3.1.2); Dihydroorotate dehydrogenase (EC 1.3.3.1)

Biological process: Pyrimidine utilization
Effector: Uracil
Regulator family: TetR
Regulator locus tag: PSEEN3246
Regulog: RutR2 - Pseudomonadaceae
